ADP-L-glycero-beta-D-manno-heptose biosynthesis in Campylobacter jejuni subsp. doylei (strain ATCC BAA-1458 / RM4099 / 269.97)

Class: Nucleotide-sugar biosynthesis

Sub-pathway: ADP-L-glycero-beta-D-manno-heptose from D-glycero-beta-D-manno-heptose 7-phosphate
Step 1 of 4: Bifunctional protein HldE, gene hldE (JJD26997_0578), UniProt A7H2L7, EC 2.7.1.167, 2.7.7.70
  D-glycero-beta-D-manno-heptose 7-phosphate + ATP = D-glycero-beta-D-manno-heptose 1,7-bisphosphate + ADP + H(+) [RHEA:27473]
  D-glycero-beta-D-manno-heptose 1-phosphate + ATP + H(+) = ADP-D-glycero-beta-D-manno-heptose + diphosphate [RHEA:27465]
  Evidence for the pathway: by sequence model
Step 3 of 4: Bifunctional protein HldE, gene hldE (JJD26997_0578), UniProt A7H2L7, EC 2.7.1.167, 2.7.7.70
  D-glycero-beta-D-manno-heptose 7-phosphate + ATP = D-glycero-beta-D-manno-heptose 1,7-bisphosphate + ADP + H(+) [RHEA:27473]
  D-glycero-beta-D-manno-heptose 1-phosphate + ATP + H(+) = ADP-D-glycero-beta-D-manno-heptose + diphosphate [RHEA:27465]
  Function: Catalyzes the phosphorylation of D-glycero-D-manno-heptose 7-phosphate at the C-1 position to selectively form D-glycero-beta-D-manno-heptose-1,7-bisphosphate.
  Function: Catalyzes the ADP transfer from ATP to D-glycero-beta-D-manno-heptose 1-phosphate, yielding ADP-D-glycero-beta-D-manno-heptose.
  Evidence for the pathway: by sequence model
